JWS Online model dupreez3

mmol
min
L
mM

| Name | Definition | |
|---|---|---|
| — | 0.001 mole | |
| — | 1.0 litre | |
| — | 0.001 mole litre^(-1.0) | |
| — | 60.0 second |
| Id | Name | Spatial dimensions | Size | |
|---|---|---|---|---|
| | — | 3.0 | 1.0 L |
| Id | Name | Initial quantity | Compartment | Fixed | |
|---|---|---|---|---|---|
| ACE | — | 0.020961620573545 mmol/L | | ✘ | |
| ADP | ADP | <assignment rule> mmol/L | | ✘ | |
| AMP | — | 0.735086409252821 mmol/L | | ✘ | |
| ATP | — | 1.71151931449073 mmol/L | | ✘ | |
| BPG | — | 8.59865417775755e-05 mmol/L | | ✘ | |
| F16P | — | 8.44097120440662 mmol/L | | ✘ | |
| F6P | — | 0.578946953777943 mmol/L | | ✘ | |
| G3P | — | 0.85406872398333 mmol/L | | ✘ | |
| G6P | — | 2.83285776994039 mmol/L | | ✘ | |
| GLCi | — | 0.0363872606459786 mmol/L | | ✘ | |
| NAD | NAD | <assignment rule> mmol/L | | ✘ | |
| NADH | — | 0.298484471521169 mmol/L | | ✘ | |
| P2G | — | 0.0145743573339282 mmol/L | | ✘ | |
| P3G | — | 0.134803835263793 mmol/L | | ✘ | |
| PEP | — | 0.0170684820602329 mmol/L | | ✘ | |
| PYR | — | 4.00163453632936 mmol/L | | ✘ | |
| TRIO | — | 3.13659774869995 mmol/L | | ✘ |

| Definition |
|---|
| Id | Name | Objective coefficient | Reaction Equation and Kinetic Law | Flux bounds | |
|---|---|---|---|---|---|
| v_ADH | v_ADH | ACE + NADH = ∅ -(VmADH * (ETOH * NAD - ACE * NADH / KeqADH) / (KiADHNAD * KmADHETOH * (1 + ETOH * KmADHNAD / (KiADHNAD * KmADHETOH) + KmADHNADH * ACE / (KiADHNADH * KmADHACE) + NAD / KiADHNAD + ETOH * NAD / (KiADHNAD * KmADHETOH) + ETOH * ACE * NAD / (KiADHACE * KiADHNAD * KmADHETOH) + KmADHNADH * ACE * NAD / (KiADHNAD * KiADHNADH * KmADHACE) + NADH / KiADHNADH + ETOH * KmADHNAD * NADH / (KiADHNAD * KiADHNADH * KmADHETOH) + ACE * NADH / (KiADHNADH * KmADHACE) + ETOH * ACE * NADH / (KiADHETOH * KiADHNADH * KmADHACE)))) | |||
| v_AK | v_AK | ∅ = AMP + ATP 133.333 * AKopt * (ADP^2 - AMP * ATP / KeqAK) | |||
| v_ALD | — | F16P = {2.0}TRIO (VmALD*(F16P - (KeqTPI*TRIO^2)/(KeqALD*(1 + KeqTPI)^2)))/(KmALDF16P*(1 + F16P/KmALDF16P + TRIO/((1 + KeqTPI)*KmALDDHAP) + (KeqTPI*TRIO)/((1 + KeqTPI)*KmALDGAP) + (KeqTPI*F16P*TRIO)/((1 + KeqTPI)*KmALDF16P*KmALDGAPi) + (KeqTPI*TRIO^2)/((1 + KeqTPI)^2*KmALDDHAP*KmALDGAP))) | |||
| v_ATP | — | ATP = ∅ (KATPASE*ATP^nATP)/(KmATP^nATP + ATP^nATP) | |||
| v_ENO | — | P2G = PEP (VmENO*(P2G - PEP/KeqENO))/(KmENOP2G*(1 + P2G/KmENOP2G + PEP/KmENOPEP)) | |||
| v_G3PA | — | G3P = ∅ (VmG3PA*G3P)/(KmG3PAG3P*(1 + Phi/KmG3PAPhi)*(1 + G3P/KmG3PAG3P)) | |||
| v_G3PDH | v_G3PDH | NADH + TRIO = G3P VmG3PDH * (-(G3P * NAD / KeqG3PDH) + NADH * TRIO / (1 + KeqTPI)) / (KmG3PDHDHAP * KmG3PDHNADH * (1 + ADP / KmG3PDHADP + ATP / KmG3PDHATP + F16P / KmG3PDHF16P) * (1 + NAD / KmG3PDHNAD + NADH / KmG3PDHNADH) * (1 + G3P / KmG3PDHG3P + TRIO / ((1 + KeqTPI) * KmG3PDHDHAP))) | |||
| v_GAPDH | v_GAPDH | TRIO = BPG + NADH (-(VmGAPDHf * BPG * NADH / (KeqGAPDH * KmGAPDHGAP * KmGAPDHNAD)) + KeqTPI * VmGAPDHf * NAD * TRIO / ((1 + KeqTPI) * KmGAPDHGAP * KmGAPDHNAD)) / ((1 + NAD / KmGAPDHNAD + NADH / KmGAPDHNADH) * (1 + BPG / KmGAPDHBPG + KeqTPI * TRIO / ((1 + KeqTPI) * KmGAPDHGAP))) | |||
| v_GLK | v_GLK | ATP + GLCi = G6P VmGLK * (-(ADP * G6P / KeqGLK) + ATP * GLCi) / (KmGLKATP * KmGLKGLCi * (1 + ADP / KmGLKADP + ATP / KmGLKATP) * (1 + G6P / KmGLKG6P + GLCi / KmGLKGLCi)) | |||
| v_GLT | — | ∅ = GLCi (VmGLT*(GLCo - GLCi/KeqGLT))/(KmGLTGLCo*(1 + GLCo/KmGLTGLCo + GLCi/KmGLTGLCi + (alpha*GLCo*GLCi)/(KmGLTGLCi*KmGLTGLCo))) | |||
| v_GLYCO | — | ATP + G6P = ∅ KGLYCOGEN*ATP*G6P | |||
| v_PDC | — | PYR = ACE (VmPDC*PYR^nPDC)/(KmPDCPYR^nPDC*(1 + PYR^nPDC/KmPDCPYR^nPDC)) | |||
| v_PFK | — | ATP + F6P = F16P (gR*VmPFK*ATP*F6P*(1 + ATP/KmPFKATP + F6P/KmPFKF6P + (gR*ATP*F6P)/(KmPFKATP*KmPFKF6P)))/(KmPFKATP*KmPFKF6P*((L0*(1 + (CPFKAMP*AMP)/KPFKAMP)^2*(1 + (CiPFKATP*ATP)/KiPFKATP)^2*(1 + (CPFKATP*ATP)/KmPFKATP)^2*(1 + (CPFKF26BP*F26BP)/KPFKF26BP + (CPFKF16BP*F16P)/KPFKF16BP)^2)/((1 + AMP/KPFKAMP)^2*(1 + ATP/KiPFKATP)^2*(1 + F26BP/KPFKF26BP + F16P/KPFKF16BP)^2) + (1 + ATP/KmPFKATP + F6P/KmPFKF6P + (gR*ATP*F6P)/(KmPFKATP*KmPFKF6P))^2)) | |||
| v_PGI | — | G6P = F6P (VmPGI*(-(F6P/KeqPGI) + G6P))/(KmPGIG6P*(1 + F6P/KmPGIF6P + G6P/KmPGIG6P)) | |||
| v_PGK | v_PGK | BPG = ATP + P3G VmPGK * (KeqPGK * ADP * BPG - ATP * P3G) / (KmPGKATP * KmPGKP3G * (1 + ADP / KmPGKADP + ATP / KmPGKATP) * (1 + BPG / KmPGKBPG + P3G / KmPGKP3G)) | |||
| v_PGM | — | P3G = P2G (VmPGM*(-(P2G/KeqPGM) + P3G))/(KmPGMP3G*(1 + P2G/KmPGMP2G + P3G/KmPGMP3G)) | |||
| v_PYK | v_PYK | PEP = ATP + PYR VmPYK * (ADP * PEP - ATP * PYR / KeqPYK) / (KmPYKADP * KmPYKPEP * (1 + ADP / KmPYKADP + ATP / KmPYKATP) * (1 + PEP / KmPYKPEP + PYR / KmPYKPYR)) | |||
| v_SUC | — | {2.0}ACE + {4.0}ATP = {3.0}NADH KSUCC*ACE | |||
| v_Treha | — | ATP + {2.0}G6P = ∅ KTREHALOSE*ATP*G6P |
| Id | Value | |
|---|---|---|
| AKopt | 0.669027384631504 | |
| AXPsum | 4.1 | |
| CPFKAMP | 0.0703733354872318 | |
| CPFKATP | 3.92007230818607 | |
| CPFKF16BP | 0.497287747227918 | |
| CPFKF26BP | 0.0169045870014536 | |
| CiPFKATP | 129.944855330581 | |
| ETOH | 50.0 | |
| EXTERNAL | 0.0 | |
| F26BP | 0.02 | |
| GLCo | 20.0 | |
| KATPASE | 42.0705769854329 | |
| KGLYCOGEN | 0.977472520682727 | |
| KPFKAMP | 0.0953464313885568 | |
| KPFKF16BP | 0.0910578202022938 | |
| KPFKF26BP | 0.000788204396870689 | |
| KSUCC | 16.68508899926 | |
| KTREHALOSE | 0.500616814711998 | |
| KeqADH | 0.000069 | |
| KeqAK | 0.45 | |
| KeqALD | 0.069 | |
| KeqENO | 6.7 | |
| KeqG3PDH | 4300.0 | |
| KeqGAPDH | 0.00562639062770364 | |
| KeqGLK | 3800.0 | |
| KeqGLT | 1.0 | |
| KeqPGI | 0.314 | |
| KeqPGK | 3200.0 | |
| KeqPGM | 0.19 | |
| KeqPYK | 6500.0 | |
| KeqTPI | 0.045 | |
| KiADHACE | 1.06069180458452 | |
| KiADHETOH | 86.6964879095848 | |
| KiADHNAD | 0.929334305364439 | |
| KiADHNADH | 0.0281954142935579 | |
| KiPFKATP | 0.629349743346242 | |
| KmADHACE | 1.07248685047976 | |
| KmADHETOH | 17.2456286627476 | |
| KmADHNAD | 0.166769639219937 | |
| KmADHNADH | 0.105656811657223 | |
| KmALDDHAP | 2.31373624578339 | |
| KmALDF16P | 0.290710055001503 | |
| KmALDGAP | 1.92661390756668 | |
| KmALDGAPi | 9.63179022883364 | |
| KmATP | 0.235555853813508 | |
| KmENOP2G | 0.0366500838590152 | |
| KmENOPEP | 0.485374038512661 | |
| KmG3PAG3P | 4.19774181864929 | |
| KmG3PAPhi | 0.752086905478373 | |
| KmG3PDHADP | 1.45931578303823 | |
| KmG3PDHATP | 0.520892324585364 | |
| KmG3PDHDHAP | 0.417843988956108 | |
| KmG3PDHF16P | 4.42804700123956 | |
| KmG3PDHG3P | 1.014284409772 | |
| KmG3PDHNAD | 0.855229911902209 | |
| KmG3PDHNADH | 0.0244080593501774 | |
| KmGAPDHBPG | 0.0103571131911046 | |
| KmGAPDHGAP | 0.169036456827137 | |
| KmGAPDHNAD | 0.0836010430272397 | |
| KmGAPDHNADH | 0.060976295368858 | |
| KmGLKADP | 0.253545174984255 | |
| KmGLKATP | 0.123817018291608 | |
| KmGLKG6P | 29.0056944225839 | |
| KmGLKGLCi | 0.0697345487083755 | |
| KmGLTGLCi | 1.25861629411934 | |
| KmGLTGLCo | 1.11844371774078 | |
| KmPDCPYR | 4.24956584535036 | |
| KmPFKATP | 0.66667696421218 | |
| KmPFKF6P | 0.128662486563679 | |
| KmPGIF6P | 0.2794876594961 | |
| KmPGIG6P | 1.35840250049127 | |
| KmPGKADP | 0.193439959393382 | |
| KmPGKATP | 0.28803020122741 | |
| KmPGKBPG | 0.00290885157187471 | |
| KmPGKP3G | 0.495134254954938 | |
| KmPGMP2G | 0.0779767804899997 | |
| KmPGMP3G | 1.11080591289804 | |
| KmPYKADP | 0.475697546620804 | |
| KmPYKATP | 1.51813362449153 | |
| KmPYKPEP | 0.127016742234385 | |
| KmPYKPYR | 20.4730221085492 | |
| L0 | 0.739254244885314 | |
| NADSUM | 1.0 | |
| Phi | 1.20470265921072 | |
| VmADH | 479.951176287046 | |
| VmALD | 150.282822785562 | |
| VmENO | 350.467207519718 | |
| VmG3PA | 36.0054380978204 | |
| VmG3PDH | 25.2034727708702 | |
| VmGAPDHf | 324.941804213337 | |
| VmGLK | 286.092955831363 | |
| VmGLT | 63.4244580249427 | |
| VmPDC | 169.130966780205 | |
| VmPFK | 136.836946410547 | |
| VmPGI | 315.470814576513 | |
| VmPGK | 1030.09847797527 | |
| VmPGM | 2007.9381605905 | |
| VmPYK | 1329.62417575784 | |
| alpha | 0.91 | |
| biomassFac | 0.720903608283592 | |
| gR | 3.5972036851668 | |
| nATP | 1.0 | |
| nPDC | 1.88297482037065 |
| Id | Value | Reaction |
|---|
| Definition | |
|---|---|
| ADP = AXPsum - AMP - ATP | |
| NAD = NADSUM - NADH |
| Definition |
|---|
| Definition |
|---|
| Definition |
|---|
| Trigger | Assignments |
|---|